# cag pathogenicity island protein 25
KEGG ortholog K12110
Symbol: cag25

Pathways
  Epithelial cell signaling in Helicobacter pylori infection (map05120)

Modules
  Helicobacter pylori pathogenicity signature, cagA pathogenicity island (M00564)

Functional classification
  KEGG Orthology (KO) > Brite Hierarchies > Protein families: signaling and cellular processes > Secretion system
  Secretion system > Type IV secretion system > Cag pathogenicity island (PAI) protein

Cross-references
  TC: 3.A.7.12.1

References
  Kutter S et al. Protein subassemblies of the Helicobacter pylori Cag type IV secretion system revealed by localization and interaction studies. J Bacteriol 190:2161-71 (2008) doi:10.1128/JB.01341-07
  Fischer W et al. Systematic mutagenesis of the Helicobacter pylori cag pathogenicity island: essential genes for CagA translocation in host cells and induction of interleukin-8. Mol Microbiol 42:1337-48 (2001) doi:10.1046/j.1365-2958.2001.02714.x
